MNXR105348: Gentisate aldehyde:NAD+ oxidoreductase Tyrosine metabolism

Reaction: NADH (MNXM10) + 2 H(+) (MNXM1) + 2,5-dihydroxybenzoate (MNXM850) = 2,5-dihydroxybenzaldehyde (MNXM4270) + NAD(+) (MNXM8) + H2O (WATER)
Mass and charge balanced.
EC numbers: 1.2.1.29 (aryl-aldehyde dehydrogenase); 1.2.3.1 (aldehyde oxidase)

The same reaction in each source database:
- BiGG r0558 (Gentisate aldehyde:NAD+ oxidoreductase Tyrosine metabolism): 2 H+ + Nicotinamide adenine dinucleotide - reduced + 2,5-dihydroxybenzoate = H2O H2O + Nicotinamide adenine dinucleotide + Gentisate aldehyde
- KEGG R02655 (gentisate aldehyde:NAD+ oxidoreductase): Gentisate aldehyde + NAD+ + H2O <=> 2,5-Dihydroxybenzoate + NADH + H+
- ModelSEED rxn01918 (Gentisate aldehyde:NAD+ oxidoreductase; R02655): H2O + NAD + Gentisate aldehyde = NADH + 2 H+ + Gentisate
- VMH r0558: Water + Nicotinamide adenine dinucleotide + Gentisate aldehyde => 2 h + Nicotinamide adenine dinucleotide - reduced + 2,5-dihydroxybenzoate
